Organism: Rhodopseudomonas palustris (strain BisA53)

Member: Ethanolamine ammonia-lyase small subunit, gene eutC (RPE_1807), UniProt Q07QM9, EC 4.3.1.7
  ethanolamine = acetaldehyde + NH4(+) [RHEA:15313]
  Cofactors: adenosylcob(III)alamin
  Location: Bacterial microcompartment
  Function: Catalyzes the deamination of various vicinal amino-alcohols to oxo compounds. Allows this organism to utilize ethanolamine as the sole source of nitrogen and carbon in the presence of external vitamin B12.
  Evidence for the pathway: by sequence model

Pathway: ethanolamine degradation (amine and polyamine degradation) in Rhodopseudomonas palustris (strain BisA53).
